L-ascorbate degradation in Escherichia coli (strain UTI89 / UPEC)

Class: Cofactor degradation

Sub-pathway: D-xylulose 5-phosphate from L-ascorbate
Step 3 of 4: L-ribulose-5-phosphate 3-epimerase UlaE, gene ulaE (UTI89_C4797), UniProt Q1R363, EC 5.1.3.22
  L-ribulose 5-phosphate = L-xylulose 5-phosphate [RHEA:18497]
  Function: Catalyzes the isomerization of L-xylulose-5-phosphate to L-ribulose-5-phosphate. Is involved in the anaerobic L-ascorbate utilization.
  Evidence for the pathway: by sequence model
